# N-acyl-aromatic-L-amino acid amidohydrolase
KEGG ortholog K18458
Symbol: ACY3
EC: 3.5.1.114

[Functional classification]
KEGG Orthology (KO) > Not Included in Pathway or Brite > Unclassified: metabolism > Enzymes with EC numbers
Enzymes > 3. Hydrolases > 3.5  Acting on carbon-nitrogen bonds, other than peptide bonds > 3.5.1  In linear amides > 3.5.1.114  N-acyl-aromatic-L-amino acid amidohydrolase

[Genes in model organisms]
Homo sapiens (human): ACY3
Mus musculus (house mouse): Acy3
Rattus norvegicus (rat): Acy3
Danio rerio (zebrafish): acy3.2, acy3.1

[References]
Pushkin A et al. Structural characterization, tissue distribution, and functional expression of murine aminoacylase III. Am J Physiol Cell Physiol 286:C848-56 (2004) doi:10.1152/ajpcell.00192.2003
